Data on one enzyme class from the literature (BRENDA) (part 3 of 3)

Alhasawi, A.A.; Thomas, S.C.; Tharmalingam, S.; Legendre, F.; Appanna, V.D. Isocitrate lyase and succinate semialdehyde dehydrogenase mediate the synthesis of alpha-ketoglutarate in Pseudomonas fluorescens (2019), Front. Microbiol., 10, 1929 .
Organisms: Pseudomonas fluorescens, Pseudomonas fluorescens ATCC 13525
Natural substrates and products: succinate semialdehyde + NAD+ + H2O <=> succinate + NADH + 2 H+ [Pseudomonas fluorescens, Pseudomonas fluorescens ATCC 13525]; succinate semialdehyde + NADP+ + H2O <=> succinate + NADPH + 2 H+ [Pseudomonas fluorescens, Pseudomonas fluorescens ATCC 13525]
Cofactors: NAD+ [Pseudomonas fluorescens]; NADH [Pseudomonas fluorescens]; NADP+ [Pseudomonas fluorescens]; NADPH [Pseudomonas fluorescens]
Inhibitors (-): sodium arsenite (inhibits the activity of SSADH) [Pseudomonas fluorescens]
Function: metabolism (the enhanced production of 2-oxoglutarate (KG) effected by Pseudomonas fluorescens in a mineral medium supplemented with manganese (Mn) is propelled by the increased activities of succinate semialdehyde dehydrogenase (SSADH), gamma-aminobutyric acid aminotransaminase (GABAT), and isocitrate lyase (ICL). The latter generates glyoxylate and succinate two key metabolites involved in this process. Fumarate reductase (FRD) also aids in augmenting the pool of succinate, a precursor of succinate semialdehyde (SSA). The latter is then carboxylated to KG with the assistance of 2-oxoglutarate decarboxylase (KDC)) [Pseudomonas fluorescens]
pH optimum: 7.3 (assay at) [Pseudomonas fluorescens]
Cloning: gene SSADH, quantitative real-time PCR enzyme expression analysis [Pseudomonas fluorescens]

Xie, C.; Li, Z.M.; Bai, F.; Hu, Z.; Zhang, W.; Li, Z. Kinetic and structural insights into enzymatic mechanism of succinic semialdehyde dehydrogenase from Cyanothece sp. ATCC51142 (2020), PLoS ONE, 15, e0239372 .
Organisms: Crocosphaera subtropica, Crocosphaera subtropica BH68
Reaction and mechanism: succinate semialdehyde + NAD(P)+ + H2O = succinate + NAD(P)H + H+ (proposed enzymatic mechanism of cce4228 protein, overview) [Crocosphaera subtropica]
Natural substrates and products: succinate semialdehyde + NAD+ + H2O -> succinate + NADH + 2 H+ [Crocosphaera subtropica, Crocosphaera subtropica BH68]; succinate semialdehyde + NADP+ + H2O -> succinate + NADPH + 2 H+ [Crocosphaera subtropica, Crocosphaera subtropica BH68]
Substrates and products: protein cce4228 shows similar catalytic efficiency towards succinate semialdehyde (SSA) at saturated concentration of NAD+ or NADP+ [Crocosphaera subtropica, Crocosphaera subtropica BH68]
Cofactors: although the binding affinity of cce4228 protein with NAD+ is about 50fold lower than that of cce4228 with NADP+, the catalytic efficiency of cce4228 protein towards succinic semialdehyde with saturated concentration of NADP+ is same as that with saturated concentration of NAD+ as its cofactors. Protein cce4228 harbors Ser157 and Lys154 residues in its active center which might determine the cofactor preference [Crocosphaera subtropica]; NAD+ [Crocosphaera subtropica]; NADP+ [Crocosphaera subtropica]
Metals and ions: Mg2+ (required, Km = 0.00624 mM) [Crocosphaera subtropica]
Activators (+): 2-mercaptoethanol [Crocosphaera subtropica]; DTT [Crocosphaera subtropica]
Inhibitors (-): EDTA (causes a 2fold decrease in activity at 2 mM) [Crocosphaera subtropica]; succinate semialdehyde (competitive inhibition by the substrate) [Crocosphaera subtropica]
Ki: 0.02 mM for succinate semialdehyde (pH 9.0, 25°C, recombinant mutant K154A, with NAD+) [Crocosphaera subtropica]; 0.02 mM for succinate semialdehyde (pH 9.0, 25°C, recombinant mutant K154A, with NADP+) [Crocosphaera subtropica]; 0.12 mM for succinate semialdehyde (pH 9.0, 25°C, recombinant mutant S157E, with NADP+) [Crocosphaera subtropica]; 0.13 mM for succinate semialdehyde (pH 9.0, 25°C, recombinant mutant S157E, with NAD+) [Crocosphaera subtropica]; 0.52 mM for succinate semialdehyde (pH 9.0, 25°C, recombinant wild-type enzyme, with NAD+) [Crocosphaera subtropica]; 0.8 mM for succinate semialdehyde (pH 9.0, 25°C, recombinant wild-type enzyme, with NADP+) [Crocosphaera subtropica]
KM: Michaelis-Menten kinetics, steady-state kinetics of cce4228 wild-type and mutants enzymes [Crocosphaera subtropica]; 0.0028 mM for succinate semialdehyde (pH 9.0, 25°C, recombinant mutant S157E, with NAD+) [Crocosphaera subtropica]; 0.003 mM for succinate semialdehyde (pH 9.0, 25°C, recombinant mutant S157E, with NADP+) [Crocosphaera subtropica]; 0.004 mM for succinate semialdehyde (pH 9.0, 25°C, recombinant wild-type enzyme, with NAD+) [Crocosphaera subtropica]; 0.008 mM for succinate semialdehyde (pH 9.0, 25°C, recombinant wild-type enzyme, with NADP+) [Crocosphaera subtropica]; 0.02 mM for succinate semialdehyde (pH 9.0, 25°C, recombinant mutant K154A, with NAD+) [Crocosphaera subtropica]; 0.02 mM for succinate semialdehyde (pH 9.0, 25°C, recombinant mutant K154A, with NADP+) [Crocosphaera subtropica]; 0.034 mM for NADP+ (pH 9.0, 25°C, recombinant wild-type enzyme) [Crocosphaera subtropica]; 0.51 mM for NAD+ (pH 9.0, 25°C, recombinant mutant S157E) [Crocosphaera subtropica]; 1.1 mM for NADP+ (pH 9.0, 25°C, recombinant mutant S157E) [Crocosphaera subtropica]; 1.5 mM for NAD+ (pH 9.0, 25°C, recombinant mutant K154A) [Crocosphaera subtropica]; 1.7 mM for NAD+ (pH 9.0, 25°C, recombinant wild-type enzyme) [Crocosphaera subtropica]; 6.1 mM for NADP+ (pH 9.0, 25°C, recombinant mutant v) [Crocosphaera subtropica]
kcat: 0.1 s-1 for NADP+ (pH 9.0, 25°C, recombinant mutant K154A) [Crocosphaera subtropica]; 0.1 s-1 for succinate semialdehyde (pH 9.0, 25°C, recombinant mutant K154A, with NADP+) [Crocosphaera subtropica]; 0.13 s-1 for NAD+ (pH 9.0, 25°C, recombinant mutant K154A) [Crocosphaera subtropica]; 0.13 s-1 for succinate semialdehyde (pH 9.0, 25°C, recombinant mutant K154A, with NAD+) [Crocosphaera subtropica]; 0.58 s-1 for NAD+ (pH 9.0, 25°C, recombinant mutant S157E) [Crocosphaera subtropica]; 0.58 s-1 for succinate semialdehyde (pH 9.0, 25°C, recombinant mutant S157E, with NAD+) [Crocosphaera subtropica]; 1.6 s-1 for NADP+ (pH 9.0, 25°C, recombinant mutant S157E) [Crocosphaera subtropica]; 1.6 s-1 for succinate semialdehyde (pH 9.0, 25°C, recombinant mutant S157E, with NADP+) [Crocosphaera subtropica]; 1.74 s-1 for NAD+ (pH 9.0, 25°C, recombinant wild-type enzyme) [Crocosphaera subtropica]; 1.74 s-1 for succinate semialdehyde (pH 9.0, 25°C, recombinant wild-type enzyme, with NAD+) [Crocosphaera subtropica]; 3.9 s-1 for NADP+ (pH 9.0, 25°C, recombinant wild-type enzyme) [Crocosphaera subtropica]; 3.9 s-1 for succinate semialdehyde (pH 9.0, 25°C, recombinant wild-type enzyme, with NADP+) [Crocosphaera subtropica]
kcat/KM: 0.016 mM-1 s-1 for NADP+ (pH 9.0, 25°C, recombinant mutant v) [Crocosphaera subtropica]; 0.087 mM-1 s-1 for NAD+ (pH 9.0, 25°C, recombinant mutant K154A) [Crocosphaera subtropica]; 1.02 mM-1 s-1 for NAD+ (pH 9.0, 25°C, recombinant wild-type enzyme) [Crocosphaera subtropica]; 1.14 mM-1 s-1 for NAD+ (pH 9.0, 25°C, recombinant mutant S157E) [Crocosphaera subtropica]; 1.46 mM-1 s-1 for NADP+ (pH 9.0, 25°C, recombinant mutant S157E) [Crocosphaera subtropica]; 5 mM-1 s-1 for succinate semialdehyde (pH 9.0, 25°C, recombinant mutant K154A, with NADP+) [Crocosphaera subtropica]; 6.5 mM-1 s-1 for succinate semialdehyde (pH 9.0, 25°C, recombinant mutant K154A, with NAD+) [Crocosphaera subtropica]; 114.7 mM-1 s-1 for NADP+ (pH 9.0, 25°C, recombinant wild-type enzyme) [Crocosphaera subtropica]; 207.1 mM-1 s-1 for succinate semialdehyde (pH 9.0, 25°C, recombinant mutant S157E, with NAD+) [Crocosphaera subtropica]; 435 mM-1 s-1 for succinate semialdehyde (pH 9.0, 25°C, recombinant wild-type enzyme, with NAD+) [Crocosphaera subtropica]; 487.5 mM-1 s-1 for succinate semialdehyde (pH 9.0, 25°C, recombinant wild-type enzyme, with NADP+) [Crocosphaera subtropica]; 533.3 mM-1 s-1 for succinate semialdehyde (pH 9.0, 25°C, recombinant mutant S157E, with NADP+) [Crocosphaera subtropica]
Function: the conserved Cys262 and Glu228 residues are crucial for the catalytic activity of cce4228 protein and the Ser157 and Lys154 residues are determinants of cofactor preference. The Cys residue is thought to function as a nucleophile in the catalytic mechanism. Homology structure modeling of wild-type cce4228 protein [Crocosphaera subtropica]
Variants: K154A (site-directed mutagenesis, the mutant shows highly reduced activity compared to wild-type enzyme) [Crocosphaera subtropica]; S157E (site-directed mutagenesis, the mutant shows reduced activity with NAD+/SSA and increased activity with NADP+/SSA compared to wild-type enzyme) [Crocosphaera subtropica]
Subunits: dimer (2 * 50000, recombinant His6-tagged enzyme, SDS-PAGE, 2 * 52518, His6-tagged enzyme, sequence calculation) [Crocosphaera subtropica]; the Cys262 in the active site of cce4228 does not form a disulfide bond with other Cys residues, although there are six Cys residues in cce4228 protein [Crocosphaera subtropica]
Molecular weight: 109000 Da (recombinant His6-tagged enzyme, gel filtration) [Crocosphaera subtropica]
pH optimum: 9 (assay at) [Crocosphaera subtropica]
Temperature optimum: 25 °C (assay at) [Crocosphaera subtropica]
Cloning: gene gabD or cce4228, DNA and amino acid sequence deternination and analysis, sequence comparisons, recombinant expression of His-tagged enzyme in Escherichia coli strain BL21(DE3) [Crocosphaera subtropica]
Purification: recombinant His-tagged enzyme from Escherichia coli strain BL21(DE3) by nickel affinity chromatography [Crocosphaera subtropica]

Enzyme: EC 1.2.1.16: succinate-semialdehyde dehydrogenase [NAD(P)+].
Alhasawi 2019, Protein: A0A0F4THK8 [Pseudomonas fluorescens, Pseudomonas fluorescens ATCC 13525]
Alhasawi 2019, Names used: SSADH [Pseudomonas fluorescens]; succinic semialdehyde dehydrogenase [Pseudomonas fluorescens]
Xie 2020, Protein: gabD (B1WSJ7) (Cyanothece sp. ATCC 51142) [Crocosphaera subtropica, Crocosphaera subtropica BH68]
Xie 2020, Names used: cce4228 [Crocosphaera subtropica]; cce4228 protein [Crocosphaera subtropica]; gabD [Crocosphaera subtropica]; SSADH [Crocosphaera subtropica]; succinic semialdehyde dehydrogenase [Crocosphaera subtropica]